Causal activity model. Organism: Mus musculus.

1. activity of Peli3 [PMID 25526310]
   is causally upstream of or within step 2 (inflammatory response) [PMID 25526310]

2. inflammatory response
   happens during: response to nutrient levels [PMID 25526310]

3. activity of Peli3 [PMID 25526310]
   is causally upstream of or within step 4 (response to insulin) [PMID 25526310]

4. response to insulin
   happens during: response to nutrient levels [PMID 25526310]

5. activity of Peli3 [PMID 25526310]
   is causally upstream of or within step 6 (gene expression) [PMID 25526310]

6. gene expression
   happens during: response to nutrient levels [PMID 25526310]
   input: Il1b [PMID 25526310]

Gene products: Il1b, Peli3

Model: Peli3 mouse PMID:25526310